# uncharacterized lipoprotein
KEGG ortholog K07286
Symbol: yajG

Genes in model organisms:
* Escherichia coli K-12 MG1655: yajG
* Pseudomonas aeruginosa PAO1: PA4639
